MELTF-AS1 (Homo sapiens): relations recorded in Comparative Toxicogenomics Database
This database curates links between chemicals and genes. Its gene-to-gene pairs are inferred by rule, often only because both genes are linked to the same chemical, so the cited papers may not show a direct effect.

MELTF-AS1 has its expression controlled by NOG [PMID 27188386].
MELTF-AS1 is affected by 17beta-estradiol [PMID 31614463]; acrylamide [PMID 32763439]; aristolochic acid A [PMID 33212167]; dorsomorphin [PMID 27188386]; entinostat [PMID 26272509]; methylmercury chloride [PMID 28001369]; valproic acid [PMID 23179753, 24383497, 25979313, 26272509, 27188386, 28001369].